Possible Homo sapiens genes, matched automatically to the figure's text: PAQR7, MICE, BAX

Caption: Working model. A novel molecular network controlling GC apoptosis composed of PAQR7 and the BCL-2/BAX/CASPASE-3 signaling pathway. Knockout of the Paqr7 gene in female mice could reduce ovarian function
Paper: Progestin and adipoQ receptor 7 (PAQR7) mediate the anti-apoptotic effect of P4 on human granulosa cells and its deficiency reduces ovarian function in female mice. Jia Li, et al. J Ovarian Res. 2024;17(NA). PMC10845654, F8
Pathway figure: Working model
